Organism: Escherichia coli K-12 MG1655
EC: 3.2.1.20
Location: Cytoplasm
General function: Involved in catalytic activity
Specific function: May play a role in regulating the intracellular level of maltotriose. Cleaves glucose from the reducing end of maltotriose and longer maltodextrins with a chain length of up to 7 glucose units

Reactions
Water + Maltotriose => D-Glucose + D-Maltose (PMID 21988831)
Sucrose + Water <=> D-Fructose + D-Glucose
Sucrose + Water <=> beta-D-Fructose + alpha-D-Glucose
Neohancoside D + Water <=> D-Fructose + D-Glucose
Neohancoside D + Water <=> beta-D-Fructose + alpha-D-Glucose
a 1,4-α-D-glucan + Water => a 1,4-α-D-glucan + D-Glucose

Metabolites
alpha-D-Glucose; D-Fructose; D-Glucose; D-Maltose; Maltoheptaose; Maltohexaose; Maltopentaose; Maltotetraose; Maltotriose; Sucrose; Water

Gene Ontology
Function: binding; catalytic activity; cation binding; hydrolase activity; hydrolase activity, acting on glycosyl bonds; hydrolase activity, hydrolyzing O-glycosyl compounds; ion binding
Process: carbohydrate metabolic process; metabolic process; primary metabolic process

References
PMID 9278503, PMID 16738553, PMID 1706703, PMID 1918057

Protein: Maltodextrin glucosidase (malZ, b0403, UniProt P21517); also called Alpha-glucosidase